A KEGG reference pathway (all organisms)

## Interactions and regulation
  Key: -> activation, -| inhibition, => induced expression, =| repressed expression, --- binding, -+- dissociation, ..> indirect effect, -/- lost interaction, ... state change.
  Methanearsonous acid -| SDHA group (SDHA, SDHB, SDHC, SDHD); COX3 group (COX3, COX1, COX2, COX4, COX5A, COX5B, COX6A, COX6B, COX6C, COX7A, COX7B, COX7C, COX8)
  Dimethylarsinous acid -| SDHA group
  Cadmium -| UQCRFS1 group (UQCRFS1, CYTB, CYC1, QCR1, QCR2, QCR6, QCR7, QCR8, QCR9, QCR10)
  Cadmium =| SOD1 (indirect effect)
  DDT -| SOD1 (indirect effect)
  Lead -| SOD1; katE
  Benzo[a]pyrene -> AHR
  AHR => CYP1A1; CYP1B1
  2,3,7,8-Tetrachlorodibenzodioxin -> AHR
  2,2',4,4'-Tetrabromodiphenyl ether => the complex of NOX4 + CYBA (indirect effect)
  the complex of NOX4 + CYBA -> Superoxide
  4-(N-Nitrosomethylamino)-1-(3-pyridyl)-1-butanone => the complex of CYBA + NCF1 + NCF2 + NOX1 (indirect effect)
  the complex of CYBA + NCF1 + NCF2 + NOX1 -> Superoxide
  EGF -> EGFR
  EGFR -> GRB2; PIK3R1_2_3/PIK3CA_B_D
  GRB2 -> SOS
  SOS -> HRAS/KRAS/NRAS
  HRAS/KRAS/NRAS -> BRAF/RAF1/ARAF; P38
  BRAF/RAF1/ARAF -> MAP2K1/MAP2K2 (phosphorylation)
  MAP2K1/MAP2K2 -> ERK (phosphorylation)
  ERK -> JUN/FOS
  P38 -> JUN/FOS
  PIK3R1_2_3/PIK3CA_B_D -> RAC1
  PIK3R1_2_3/PIK3CA_B_D -> Phosphatidylinositol-3,4,5-trisphosphate
  RAC1 -> the complex of CYBA + NCF1 + NCF2 + NOX1
  Phosphatidylinositol-3,4,5-trisphosphate -| PTEN (dephosphorylation)
  Phosphatidylinositol-3,4,5-trisphosphate -> AKT; PDPK1
  AKT -| FOXO3; BAD (phosphorylation)
  PDPK1 -> AKT (phosphorylation)
  HGF -> MET
  MET -> PIK3R1_2_3/PIK3CA_B_D; GRB2
  Benzo[a]pyrene => the complex of CYBA + NCF1 + NCF2 + NOX1 (indirect effect)
  Reactive oxygen species -| PTEN; PTPN1; PTPRJ/ACP1/PTPN11; KLHL19
  Reactive oxygen species -> MAP3K5; IKBKA/IKBKB/IKBKG; PLD1_2; MAP3K14; HIF1A
  MAP3K5 -> MAP2K4/MAP2K7; P38
  MAP2K4/MAP2K7 -> JNK (phosphorylation)
  JNK -> JUN/FOS
  PTPN1 -| MET (dephosphorylation)
  PTPRJ/ACP1/PTPN11 -| SRC; PTK2
  SRC -> ABL1/ABL2
  SRC -> PRKCD (phosphorylation)
  PRKCD -> PKD (phosphorylation)
  PKD -> IKBKA/IKBKB/IKBKG
  IKBKA/IKBKB/IKBKG phosphorylates NFKBIA
  ABL1/ABL2 -> PKD (phosphorylation)
  MAP3K14 -> RELA/NFKB1
  PLD1_2 -> PKD
  KLHL19 -| NFE2L2
  NFE2L2 => NQO1; HMOX1; AKR1A1 group (AKR1A1, AKR1C1, AKR1C2, AKR1C3, AKR1C4)
  the complex of HIF1A + ARNT => VEGFA

## Orthologs on the map
  alcohol dehydrogenase (NADP+) (AKR1A1, adh, K00002) [EC 1.1.1.2]: human AKR1A1; budding yeast ADH7, ADH6
  3alpha-hydroxysteroid 3-dehydrogenase / chlordecone reductase (AKR1C4, K00037) [EC 1.1.1.50, 1.1.1.357, 1.1.1.225]: human AKR1C4
  carbonyl reductase 1 (CBR1, K00079) [EC 1.1.1.184, 1.1.1.189, 1.1.1.197]: human CBR1
  3alpha-hydroxysteroid 3-dehydrogenase (AKR1C2, K00089) [EC 1.1.1.213, 1.1.1.357]: human AKR1C1, AKR1C2
  20alpha/3alpha-hydroxysteroid dehydrogenase / dihydrodiol dehydrogenase (AKR1C1, K00212) [EC 1.1.1.149, 1.1.1.357, 1.3.1.20]: human AKR1C1
  succinate dehydrogenase (ubiquinone) flavoprotein subunit (SDHA, SDH1, K00234) [EC 1.3.5.1]: human SDHA; budding yeast SDH9, SDH1
  succinate dehydrogenase (ubiquinone) iron-sulfur subunit (SDHB, SDH2, K00235) [EC 1.3.5.1]: human SDHB; budding yeast SDH2
  succinate dehydrogenase (ubiquinone) cytochrome b560 subunit (SDHC, SDH3, K00236): human SDHC; budding yeast SDH3, SHH3
  succinate dehydrogenase (ubiquinone) membrane anchor subunit (SDHD, SDH4, K00237): human SDHD; budding yeast SDH4, SHH4
  NAD(P)H dehydrogenase (quinone) (NQO1, K00355) [EC 1.6.5.2]: human NQO1
  ubiquinol-cytochrome c reductase iron-sulfur subunit (UQCRFS1, RIP1, K00411) [EC 7.1.1.8]: human UQCRFS1; budding yeast RIP1
  ubiquinol-cytochrome c reductase cytochrome b subunit (CYTB, petB, K00412): human MT-CYB; budding yeast COB, BI2, BI3, BI4
  ubiquinol-cytochrome c reductase cytochrome c1 subunit (CYC1, CYT1, K00413): human CYC1; budding yeast CYT1
  ubiquinol-cytochrome c reductase core subunit 1 (QCR1, UQCRC1, K00414): human UQCRC1; budding yeast COR1
  ubiquinol-cytochrome c reductase core subunit 2 (QCR2, UQCRC2, K00415): human UQCRC2; budding yeast QCR2
  ubiquinol-cytochrome c reductase subunit 6 (QCR6, UQCRH, K00416): human UQCRHL, UQCRH; budding yeast QCR6
  ubiquinol-cytochrome c reductase subunit 7 (QCR7, UQCRB, K00417): human UQCRB; budding yeast QCR7
  ubiquinol-cytochrome c reductase subunit 8 (QCR8, UQCRQ, K00418): human UQCRQ; budding yeast QCR8
  ubiquinol-cytochrome c reductase subunit 9 (QCR9, UCRC, K00419): human UQCR10; budding yeast QCR9
  ubiquinol-cytochrome c reductase subunit 10 (QCR10, UQCR, K00420): human UQCR11; budding yeast QCR10
  heme oxygenase 1 (HMOX1, K00510) [EC 1.14.14.18]: human HMOX1, HMOX2
  glutathione S-transferase (GST, gst, K00799) [EC 2.5.1.18]: human GSTO2, GSTA5, GSTT4, GSTA1, GSTA2, GSTA3, GSTA4, GSTM1, GSTM2, GSTM3, GSTM4, GSTM5, GSTP1, GSTT1, GSTT2, MGST1, MGST2, MGST3, GSTT2B, GSTO1; budding yeast GTT1, URE2; E. coli gstB, gstA, yfcF
  phosphatidylinositol-4,5-bisphosphate 3-kinase catalytic subunit alpha/beta/delta (PIK3CA_B_D, K00922) [EC 2.7.1.153]: human PIK3CA, PIK3CB, PIK3CD, PIK3CG
  phosphatidylinositol-3,4,5-trisphosphate 3-phosphatase and dual-specificity protein phosphatase PTEN (PTEN, K01110) [EC 3.1.3.16, 3.1.3.48, 3.1.3.67]: human PTEN; budding yeast TEP1
  phospholipase D1/2 (PLD1_2, K01115) [EC 3.1.4.4]: human PLD1, PLD2; budding yeast SPO14
  microsomal epoxide hydrolase (EPHX1, K01253) [EC 3.3.2.9]: human EPHX1
  F-type H+-transporting ATPase subunit 8 (ATPeF08, MTATP8, K02125): human MT-ATP8; budding yeast ATP8
  F-type H+-transporting ATPase subunit a (ATPeF0A, MTATP6, K02126): human MT-ATP6; budding yeast ATP6
  F-type H+-transporting ATPase subunit b (ATPeF0B, ATP5F1, K02127): human ATP5PB; budding yeast ATP4
  F-type H+-transporting ATPase subunit c (ATPeF0C, ATP5G, K02128): human ATP5MC1, ATP5MC2, ATP5MC3; budding yeast OLI1
  F-type H+-transporting ATPase subunit 6 (ATPeF0F6, ATP5J, K02131): human ATP5PF
  F-type H+-transporting ATPase subunit alpha (ATPeF1A, ATP5A1, K02132): human ATP5F1A; budding yeast ATP1
  F-type H+-transporting ATPase subunit beta (ATPeF1B, ATP5B, K02133) [EC 7.1.2.2]: human ATP5F1B; budding yeast ATP2
  F-type H+-transporting ATPase subunit delta (ATPeF1D, ATP5D, K02134): human ATP5F1D; budding yeast ATP16
  F-type H+-transporting ATPase subunit epsilon (ATPeF1E, ATP5E, K02135): human ATP5F1E; budding yeast ATP15
  F-type H+-transporting ATPase subunit gamma (ATPeF1G, ATP5C1, K02136): human ATP5F1C; budding yeast ATP3
  F-type H+-transporting ATPase subunit O (ATPeF0O, ATP5O, K02137): human ATP5PO; budding yeast ATP5
  F-type H+-transporting ATPase subunit d (ATPeF0D, ATP5H, K02138): human ATP5PD; budding yeast ATP7
  Bcl-2-antagonist of cell death (BAD, K02158): human BAD
  cytochrome c oxidase subunit 1 (COX1, K02256) [EC 7.1.1.9]: human MT-CO1; budding yeast COX1, AI4, AI5_ALPHA
  cytochrome c oxidase subunit 2 (COX2, K02261): human MT-CO2; budding yeast COX2
  cytochrome c oxidase subunit 3 (COX3, K02262): human MT-CO3; budding yeast COX3
  cytochrome c oxidase subunit 4 (COX4, K02263): human COX4I1, COX4I2; budding yeast COX5B, COX5A
  cytochrome c oxidase subunit 5a (COX5A, K02264): human COX5A; budding yeast COX6
  cytochrome c oxidase subunit 5b (COX5B, K02265): human COX5B; budding yeast COX4
  cytochrome c oxidase subunit 6a (COX6A, K02266): human COX6A1, COX6A2; budding yeast COX13
  cytochrome c oxidase subunit 6b (COX6B, K02267): human COX6B2, COX6B1; budding yeast COX12
  cytochrome c oxidase subunit 6c (COX6C, K02268): human COX6C
  cytochrome c oxidase subunit 7a (COX7A, K02270): human COX7A1, COX7A2, COX7A2L
  cytochrome c oxidase subunit 7b (COX7B, K02271): human COX7B, COX7B2
  cytochrome c oxidase subunit 7c (COX7C, K02272): human COX7C; budding yeast COX8
  cytochrome c oxidase subunit 8 (COX8, K02273): human COX8A, COX8C
  nuclear factor NF-kappa-B p105 subunit (NFKB1, K02580): human NFKB1
  phosphoinositide-3-kinase regulatory subunit alpha/beta/delta (PIK3R1_2_3, K02649): human P3R3URF-PIK3R3, PIK3R5, PIK3R1, PIK3R2, PIK3R3
  GTPase HRas (HRAS, K02833): human HRAS
  son of sevenless (SOS, K03099): human SOS1, SOS2; budding yeast CDC25
  catalase (katE, CAT, K03781) [EC 1.11.1.6]: human CAT; budding yeast CTA1, CTT1; E. coli katE
  NADH-ubiquinone oxidoreductase chain 1 (ND1, K03878) [EC 7.1.1.2]: human MT-ND1
  NADH-ubiquinone oxidoreductase chain 2 (ND2, K03879) [EC 7.1.1.2]: human MT-ND2
  NADH-ubiquinone oxidoreductase chain 3 (ND3, K03880) [EC 7.1.1.2]: human MT-ND3
  NADH-ubiquinone oxidoreductase chain 4 (ND4, K03881) [EC 7.1.1.2]: human MT-ND4
  NADH-ubiquinone oxidoreductase chain 4L (ND4L, K03882) [EC 7.1.1.2]: human MT-ND4L
  NADH-ubiquinone oxidoreductase chain 5 (ND5, K03883) [EC 7.1.1.2]: human MT-ND5
  NADH-ubiquinone oxidoreductase chain 6 (ND6, K03884) [EC 7.1.1.2]: human MT-ND6
  NADH dehydrogenase (ubiquinone) Fe-S protein 1 (NDUFS1, K03934) [EC 7.1.1.2]: human NDUFS1
  NADH dehydrogenase (ubiquinone) Fe-S protein 2 (NDUFS2, K03935) [EC 7.1.1.2]: human NDUFS2
  NADH dehydrogenase (ubiquinone) Fe-S protein 3 (NDUFS3, K03936) [EC 7.1.1.2]: human NDUFS3
  NADH dehydrogenase (ubiquinone) Fe-S protein 4 (NDUFS4, K03937): human NDUFS4
  NADH dehydrogenase (ubiquinone) Fe-S protein 5 (NDUFS5, K03938): human NDUFS5
  NADH dehydrogenase (ubiquinone) Fe-S protein 6 (NDUFS6, K03939): human NDUFS6
  NADH dehydrogenase (ubiquinone) Fe-S protein 7 (NDUFS7, K03940) [EC 7.1.1.2]: human NDUFS7
  NADH dehydrogenase (ubiquinone) Fe-S protein 8 (NDUFS8, K03941) [EC 7.1.1.2]: human NDUFS8
  NADH dehydrogenase (ubiquinone) flavoprotein 1 (NDUFV1, K03942) [EC 7.1.1.2]: human NDUFV1
  NADH dehydrogenase (ubiquinone) flavoprotein 2 (NDUFV2, K03943) [EC 7.1.1.2]: human NDUFV2
  NADH dehydrogenase (ubiquinone) flavoprotein 3 (NDUFV3, K03944): human NDUFV3
  NADH dehydrogenase (ubiquinone) 1 alpha subcomplex subunit 1 (NDUFA1, K03945): human NDUFA1
  NADH dehydrogenase (ubiquinone) 1 alpha subcomplex subunit 2 (NDUFA2, K03946): human NDUFA2
  NADH dehydrogenase (ubiquinone) 1 alpha subcomplex subunit 3 (NDUFA3, K03947): human NDUFA3
  NADH dehydrogenase (ubiquinone) 1 alpha subcomplex subunit 4 (NDUFA4, K03948): human 107984365, COXFA4, COXFA4L2
  NADH dehydrogenase (ubiquinone) 1 alpha subcomplex subunit 5 (NDUFA5, K03949): human NDUFA5
  NADH dehydrogenase (ubiquinone) 1 alpha subcomplex subunit 6 (NDUFA6, K03950): human NDUFA6
  NADH dehydrogenase (ubiquinone) 1 alpha subcomplex subunit 7 (NDUFA7, K03951): human NDUFA7
  NADH dehydrogenase (ubiquinone) 1 alpha subcomplex subunit 8 (NDUFA8, K03952): human NDUFA8
  NADH dehydrogenase (ubiquinone) 1 alpha subcomplex subunit 9 (NDUFA9, K03953): human NDUFA9
  NADH dehydrogenase (ubiquinone) 1 alpha subcomplex subunit 10 (NDUFA10, K03954): human NDUFA10
  NADH dehydrogenase (ubiquinone) 1 alpha/beta subcomplex 1, acyl-carrier protein (NDUFAB1, K03955): human NDUFAB1; budding yeast ACP1
  NADH dehydrogenase (ubiquinone) 1 alpha subcomplex subunit 11 (NDUFA11, K03956): human NDUFA11
  NADH dehydrogenase (ubiquinone) 1 beta subcomplex subunit 1 (NDUFB1, K03957): human NDUFB1
  NADH dehydrogenase (ubiquinone) 1 beta subcomplex subunit 2 (NDUFB2, K03958): human NDUFB2
  NADH dehydrogenase (ubiquinone) 1 beta subcomplex subunit 3 (NDUFB3, K03959): human NDUFB3
  NADH dehydrogenase (ubiquinone) 1 beta subcomplex subunit 4 (NDUFB4, K03960): human NDUFB4
  NADH dehydrogenase (ubiquinone) 1 beta subcomplex subunit 5 (NDUFB5, K03961): human NDUFB5
  NADH dehydrogenase (ubiquinone) 1 beta subcomplex subunit 6 (NDUFB6, K03962): human NDUFB6
  NADH dehydrogenase (ubiquinone) 1 beta subcomplex subunit 7 (NDUFB7, K03963): human NDUFB7
  NADH dehydrogenase (ubiquinone) 1 beta subcomplex subunit 8 (NDUFB8, K03964): human NDUFB8
  NADH dehydrogenase (ubiquinone) 1 beta subcomplex subunit 9 (NDUFB9, K03965): human NDUFB9
  NADH dehydrogenase (ubiquinone) 1 beta subcomplex subunit 10 (NDUFB10, K03966): human NDUFB10
  NADH dehydrogenase (ubiquinone) 1 subunit C1 (NDUFC1, K03967): human NDUFC1
  NADH dehydrogenase (ubiquinone) 1 subunit C2 (NDUFC2, K03968): human NDUFC2-KCTD14, NDUFC2
  aldo-keto reductase family 1 member C3 (AKR1C3, K04119) [EC 1.1.1.51, 1.1.1.188, 1.1.1.213, 1.1.1.357]: human AKR1C8, AKR1C3
  epidermal growth factor (EGF, K04357): human EGF
  epidermal growth factor receptor (EGFR, ERBB1, K04361) [EC 2.7.10.1]: human EGFR
  growth factor receptor-bound protein 2 (GRB2, K04364): human GRB2
  B-Raf proto-oncogene serine/threonine-protein kinase (BRAF, K04365) [EC 2.7.11.1]: human BRAF
  RAF proto-oncogene serine/threonine-protein kinase (RAF1, K04366) [EC 2.7.11.1]: human RAF1
  mitogen-activated protein kinase kinase 1 (MAP2K1, MEK1, K04368) [EC 2.7.12.2]: human MAP2K1
  mitogen-activated protein kinase kinase 2 (MAP2K2, MEK2, K04369) [EC 2.7.12.2]: human MAP2K2
  mitogen-activated protein kinase 1/3 (ERK, MAPK1_3, K04371) [EC 2.7.11.24]: human MAPK1, MAPK3; budding yeast FUS3, KSS1
  proto-oncogene protein c-fos (FOS, K04379): human FOS
  Ras-related C3 botulinum toxin substrate 1 (RAC1, K04392): human RAC1
  mitogen-activated protein kinase kinase kinase 5 (MAP3K5, ASK1, K04426) [EC 2.7.11.25]: human MAP3K5
  mitogen-activated protein kinase kinase 4 (MAP2K4, MKK4, K04430) [EC 2.7.12.2]: human MAP2K4
  mitogen-activated protein kinase kinase 7 (MAP2K7, MKK7, K04431) [EC 2.7.12.2]: human MAP2K7
  mitogen-activated protein kinase 8/9/10 (c-Jun N-terminal kinase) (JNK, K04440) [EC 2.7.11.24]: human MAPK8, MAPK9, MAPK10
  p38 MAP kinase (P38, K04441) [EC 2.7.11.24]: human MAPK14, MAPK11, MAPK13, MAPK12; budding yeast HOG1
  transcription factor AP-1 (JUN, K04448): human JUN
  RAC serine/threonine-protein kinase (AKT, K04456) [EC 2.7.11.1]: human AKT3, AKT1, AKT2
  mitogen-activated protein kinase kinase kinase 14 (MAP3K14, NIK, K04466) [EC 2.7.11.25]: human MAP3K14
  inhibitor of nuclear factor kappa-B kinase subunit alpha (IKBKA, IKKA, K04467) [EC 2.7.11.10]: human CHUK
  superoxide dismutase, Fe-Mn family (SOD2, K04564) [EC 1.15.1.1]: human SOD2; budding yeast MRP1, SOD2, RSM26; E. coli sodB, sodA
  superoxide dismutase, Cu-Zn family (SOD1, K04565) [EC 1.15.1.1]: human SOD1; budding yeast SOD1; E. coli sodC
  NF-kappa-B inhibitor alpha (NFKBIA, K04734): human NFKBIA
  transcription factor p65 (RELA, K04735): human RELA
  proto-oncogene tyrosine-protein kinase Met (MET, HGFR, K05099) [EC 2.7.10.1]: human MET
  vascular endothelial growth factor A (VEGFA, K05448): human VEGFA
  hepatocyte growth factor (HGF, K05460): human HGF
  nuclear factor erythroid 2-related factor 2 (NFE2L2, NRF2, K05638): human NFE2L2
  tyrosine-protein phosphatase non-receptor type 1 (PTPN1, PTP1B, K05696) [EC 3.1.3.48]: human PTPN1
  receptor-type tyrosine-protein phosphatase eta (PTPRJ, DEP1, K05698) [EC 3.1.3.48]: human PTPRJ
  tyrosine-protein kinase Src (SRC, K05704) [EC 2.7.10.2]: human SRC
  focal adhesion kinase 1 (PTK2, FAK, K05725) [EC 2.7.10.2]: human PTK2
  voltage-dependent anion channel protein 1 (VDAC1, K05862): human VDAC1
  solute carrier family 25 (mitochondrial adenine nucleotide translocator), member 4/5/6/31 (SLC25A4S, ANT, K05863): human SLC25A4, SLC25A5, SLC25A6, SLC25A31; budding yeast PET9, AAC3, AAC1
  novel protein kinase C delta type (PRKCD, K06068) [EC 2.7.11.13]: human PRKCD, PRKCE, PRKCH, PRKCQ
  protein kinase D (PKD, K06070) [EC 2.7.11.13]: human PRKD3, PRKD2, PRKD1
  3-phosphoinositide dependent protein kinase-1 (PDPK1, K06276) [EC 2.7.11.1]: human PDPK1; budding yeast PKH3, PKH1, PKH2
  abelson tyrosine-protein kinase 1 (ABL1, K06619) [EC 2.7.10.2]: human ABL1
  inhibitor of nuclear factor kappa-B kinase subunit beta (IKBKB, IKKB, K07209) [EC 2.7.11.10]: human IKBKB
  inhibitor of nuclear factor kappa-B kinase subunit gamma (IKBKG, IKKG, K07210): human IKBKG
  tyrosine-protein phosphatase non-receptor type 11 (PTPN11, SHP2, K07293) [EC 3.1.3.48]: human PTPN11
  cytochrome P450 family 1 subfamily A1 (CYP1A1, K07408) [EC 1.14.14.1]: human CYP1A1
  cytochrome P450 family 1 subfamily A2 (CYP1A2, K07409) [EC 1.14.14.1]: human CYP1A2
  cytochrome P450 family 1 subfamily B1 (CYP1B1, K07410) [EC 1.14.14.1]: human CYP1B1
  cytochrome P450 family 2 subfamily E1 (CYP2E1, K07415) [EC 1.14.14.-]: human CYP2E1
  cytochrome P450 family 2 subfamily F (CYP2F, K07416) [EC 1.14.14.1]: human CYP2F1
  arsenite methyltransferase (AS3MT, K07755) [EC 2.1.1.137]: human AS3MT
  GTPase KRas (KRAS, KRAS2, K07827): human KRAS; budding yeast RAS2, RAS1
  GTPase NRas (NRAS, K07828): human NRAS
  NADPH oxidase 1 (NOX1, MOX1, K08008): human CYBB, NOX1, NOX3
  cytochrome b-245, alpha polypeptide (CYBA, P22PHOX, K08009): human CYBA
  neutrophil cytosolic factor 2 (NCF2, P67PHOX, K08010): human NCF2
  neutrophil cytosolic factor 1 (NCF1, P47PHOX, K08011): human NCF1
  hypoxia-inducible factor 1 alpha (HIF1A, K08268): human HIF1A
  soluble epoxide hydrolase / lipid-phosphate phosphatase (EPHX2, K08726) [EC 3.3.2.10, 3.1.3.76]: human EPHX2
  A-Raf proto-oncogene serine/threonine-protein kinase (ARAF, ARAF1, K08845) [EC 2.7.11.1]: human ARAF
  abelson tyrosine-protein kinase 2 (ABL2, K08887) [EC 2.7.10.2]: human ABL2
  aryl hydrocarbon receptor (AHR, K09093): human AHR
  aryl hydrocarbon receptor nuclear translocator (ARNT, K09097): human ARNT
  forkhead box protein O3 (FOXO3, K09408): human FOXO3
  peptidyl-prolyl isomerase F (cyclophilin D) (PPIF, K09565) [EC 5.2.1.8]: human PPIF
  kelch-like protein 19 (KLHL19, KEAP1, K10456): human KEAP1
  NADH dehydrogenase (ubiquinone) 1 beta subcomplex subunit 11 (NDUFB11, K11351): human NDUFB11
  NADH dehydrogenase (ubiquinone) 1 alpha subcomplex subunit 12 (NDUFA12, K11352): human NDUFA12
  NADH dehydrogenase (ubiquinone) 1 alpha subcomplex subunit 13 (NDUFA13, K11353): human NDUFA13
  lactoperoxidase (LPO, K12550) [EC 1.11.1.7]: human LPO
  low molecular weight phosphotyrosine protein phosphatase (ACP1, K14394) [EC 3.1.3.2, 3.1.3.48]: human ACP1; budding yeast LTP1
  solute carrier family 26 (sulfate anion transporter), member 1 (SLC26A1, SAT1, K14700): human SLC26A1
  solute carrier family 26 (sulfate anion transporter), member 2 (SLC26A2, DTD, K14701): human SLC26A2
  solute carrier family 26 (sulfate anion transporter), member 6 (SLC26A6, K14704): human SLC26A6
  solute carrier family 26 (sulfate anion transporter), member 9 (SLC26A9, K14706): human SLC26A9
  voltage-dependent anion channel protein 2 (VDAC2, K15040): human VDAC2; budding yeast POR2, POR1
  voltage-dependent anion channel protein 3 (VDAC3, K15041): human VDAC3
  NADPH oxidase 4 (NOX4, RENOX, K21423) [EC 1.6.3.-]: human NOX4
  epoxide hydrolase 3 (EPHX3, K22368) [EC 3.3.2.10]: human EPHX3
  epoxide hydrolase 4 (EPHX4, K22369) [EC 3.3.-.-]: human EPHX4

## Compounds
  H2O (C00001)
  NAD+ (C00003)
  NADPH (C00005)
  NADP+ (C00006)
  Oxygen (C00007)
  S-Adenosyl-L-methionine (C00019)
  S-Adenosyl-L-homocysteine (C00021)
  Iron (C00023)
  Hydrogen peroxide (C00027)
  Glutathione (C00051)
  Copper (C00070)
  Acetaldehyde (C00084)
  Glutathione disulfide (C00127)
  Phenol (C00146)
  Nickel (C00291)
  Ethanol (C00469)
  p-Benzoquinone (C00472)
  Hydroquinone (C00530)
  Superoxide (C00704)
  Estradiol-17beta (C00951)
  Benzene (C01407)
  Cadmium (C01413)
  Benzene oxide (C01782)
  p-Benzosemiquinone (C02389)
  Pentachlorophenol (C02575)
  Benzene-1,2,4-triol (C02814)
  Tetrachlorohydroquinone (C03434)
  N-Hydroxy-4-aminobiphenyl (C03622)
  DDT (C04623)
  2-Hydroxyestradiol (C05301)
  Semiquinone (C05309)
  Phosphatidylinositol-3,4,5-trisphosphate (C05981)
  Chromium (C06268)
  Arsenic (C06269)
  Lead (C06696)
  Methylarsonate (C07294)
  Methanearsonous acid (C07295)
  Cacodylate (C07308)
  Benzo[a]pyrene (C07535)
  2,3,7,8-Tetrachlorodibenzodioxin (C07557)
  4-Aminobiphenyl (C10998)
  4-Hydroxy-17beta-estradiol (C14209)
  Benzo[a]pyrene-7,8-oxide (C14850)
  Benzo[a]pyrene-7,8-dihydrodiol (C14852)
  2-Amino-1-methyl-6-phenylimidazo[4,5-b]pyridine (C16038)
  4-(N-Nitrosomethylamino)-1-(3-pyridyl)-1-butanone (C16453)
  Hydroxyl radical (C16844)
  2,2',4,4'-Tetrabromodiphenyl ether (C18205)
  Chloranil (C18933)
  Cobalt (C19171)
  Dimethylarsinous acid (C20300)
  4-Nitrosobiphenyl (C20316)
  Hydronitroxide radical (C20319)
  Benzo[a]pyrene-7,8-diol (C22355)
  Benzo[a]pyrene-7,8-dione (C22356)
  17beta-Estradiol-2,3-quinone (C22357)
  Reactive oxygen species (C22381)

The pathway described above: Chemical carcinogenesis - reactive oxygen species
KEGG reference pathway map05208
Class: Human Diseases > Cancer: overview

It is well established that cancer is a multi-step process which involves initiation, promotion and progression. Chemical carcinogens can alter any of these processes to induce their carcinogenic effects. In the majority of instances, chemical carcinogens, directly or after xenobiotic metabolism, induce DNA damage and act in a 'genotoxic' manner. There is, however, a group of carcinogens that induce cancer via nongenotoxic mechanisms. The biochemical modes of action for nongenotoxic carcinogens are diverse, one example of which is induction of oxidative stress. Trace metals and organic xenobiotics are typical classes of environmental pollutants with prooxidant effects. Trace metals generate reactive oxygen species (ROS) depending on their ability to lose electrons and catalyze Haber Weiss and Fenton reactions. ROS are also generated due to induction of various cytochrome P450 isoenzymes during detoxification of chemical carcinogens. Increased ROS generation often has been linked to DNA damage that can lead to mutations and may, therefore, play an important role in the initiation and progression of multistage carcinogenesis. Besides causing DNA damage, ROS further induce multiple intracellular signaling pathways, notably NF-kappa B, JNK/SAPK/p38, as well as Erk/MAPK. These signaling routes can lead to transcriptional induction of target genes that could promote proliferation or confer apoptosis resistance to exposed cells.

## Network elements (human)
  Lead to SOD/Cat-mediated ROS neutralization (N01389)
  p,p'-DDT to SOD/Cat-mediated ROS neutralization (N01390)
  Lead to SOD/Cat-mediated ROS neutralization (N01391)
  Arsenic to electron transfer in complex II (N01392)
  Arsenic to electron transfer in complex II (N01393)
  Arsenic to electron transfer in complex IV (N01394)
  Cadmium to electron transfer in complex III (N01395)
  4-Aminobiphenyl to CYP-mediated metabolism (N01396)
  4-Aminobiphenyl to CYP-mediated metabolism (N01397)
  Pentachlorophenol to CYP-mediated metabolism (N01398)
  Benzene to CYP-mediated metabolism (N01399)
  Benzene to CYP-mediated metabolism (N01400)
  Benzo[a]pyrenre to CYP-mediated metabolism (N01401)
  17beta-estradiol to CYP-mediated metabolism (N01404)
  17beta-estradiol to CYP-mediated metabolism (N01405)
  Ethanol to CYP-mediated metabolism (N01406)
  Metals to JNK signaling pathway (N01407)
  Metals to RAS-ERK signaling pathway (N01408)
  Metals to PI3K signaling pathway (N01409)
  Metals to NFKB signaling pathway (N01410)
  Metals to NFKB signaling pathway (N01411)
  Metals to HTF-1 signaling pathway (N01412)
  Metals to KEAP1-NRF2 signalig pathway (N01413)

## Related pathways
  Oxidative phosphorylation (map00190)
  Metabolism of xenobiotics by cytochrome P450 (map00980)
  MAPK signaling pathway (map04010)
  NF-kappa B signaling pathway (map04064)
  HIF-1 signaling pathway (map04066)
  PI3K-Akt signaling pathway (map04151)
  VEGF signaling pathway (map04370)
  Chemical carcinogenesis - receptor activation (map05207)
  Renal cell carcinoma (map05211)
  Prostate cancer (map05215)
  Bladder cancer (map05219)
  Acute myeloid leukemia (map05221)
  Small cell lung cancer (map05222)
  Non-small cell lung cancer (map05223)
  Breast cancer (map05224)
  Hepatocellular carcinoma (map05225)

## References
  Henkler F et al. The role of oxidative stress in carcinogenesis induced by metals and xenobiotics. Cancers (Basel) 2:376-96 (2010) doi:10.3390/cancers2020376
  Lee JC et al. Oxidative stress and metal carcinogenesis. Free Radic Biol Med 53:742-57 (2012) doi:10.1016/j.freeradbiomed.2012.06.002
  Hu Y et al. The Role of Reactive Oxygen Species in Arsenic Toxicity. Biomolecules 10:240 (2020) doi:10.3390/biom10020240
  Ozturk M et al. Arsenic and Human Health: Genotoxicity, Epigenomic Effects, and Cancer Signaling. Biol Trace Elem Res 200:988-1001 (2022) doi:10.1007/s12011-021-02719-w
  Hubaux R et al. Molecular features in arsenic-induced lung tumors. Mol Cancer 12:20 (2013) doi:10.1186/1476-4598-12-20
  Naranmandura H et al. Mitochondria are the main target organelle for trivalent monomethylarsonous acid (MMA(III))-induced cytotoxicity. Chem Res Toxicol 24:1094-103 (2011) doi:10.1021/tx200156k
  Faita F et al. Arsenic-induced genotoxicity and genetic susceptibility to arsenic-related pathologies. Int J Environ Res Public Health 10:1527-46 (2013) doi:10.3390/ijerph10041527
  Sage AP et al. Oncogenomic disruptions in arsenic-induced carcinogenesis. Oncotarget 8:25736-25755 (2017) doi:10.18632/oncotarget.15106
  Jomova K and Valko M. Advances in metal-induced oxidative stress and human disease. Toxicology 283:65-87 (2011) doi:10.1016/j.tox.2011.03.001
  Valko M et al. Free radicals, metals and antioxidants in oxidative stress-induced cancer. Chem Biol Interact 160:1-40 (2006) doi:10.1016/j.cbi.2005.12.009
  Tumolo M et al. Chromium Pollution in European Water, Sources, Health Risk, and Remediation Strategies: An Overview. Int J Environ Res Public Health 17:E5438 (2020) doi:10.3390/ijerph17155438
  Wang Y et al. Carcinogenicity of chromium and chemoprevention: a brief update. Onco Targets Ther 10:4065-4079 (2017) doi:10.2147/OTT.S139262
  Jin X et al. The evaluation of p,p'-DDT exposure on cell adhesion of hepatocellular carcinoma. Toxicology 322:99-108 (2014) doi:10.1016/j.tox.2014.05.002
  Liou GY and Storz P. Reactive oxygen species in cancer. Free Radic Res 44:479-96 (2010) doi:10.3109/10715761003667554
  Murata M et al. Mechanism of oxidative DNA damage induced by carcinogenic 4-aminobiphenyl. Free Radic Biol Med 30:765-73 (2001) doi:10.1016/S0891-5849(01)00463-4
  Title. Pentachlorophenol and Some Related Compounds (2019)
  Zhu BZ and Shan GQ. Potential mechanism for pentachlorophenol-induced carcinogenicity: a novel mechanism for metal-independent production of hydroxyl radicals. Chem Res Toxicol 22:969-77 (2009) doi:10.1021/tx900030v
  McHale CM et al. Current understanding of the mechanism of benzene-induced leukemia in humans: implications for risk assessment. Carcinogenesis 33:240-52 (2012) doi:10.1093/carcin/bgr297
  Scharf P et al. Cellular and Molecular Mechanisms of Environmental Pollutants on Hematopoiesis. Int J Mol Sci 21:E6996 (2020) doi:10.3390/ijms21196996
  Snyder R. Leukemia and benzene. Int J Environ Res Public Health 9:2875-93 (2012) doi:10.3390/ijerph9082875
  Snyder R and Hedli CC. An overview of benzene metabolism. Environ Health Perspect 104 Suppl 6:1165-71 (1996) PMID:9118888
  Kawanishi S et al. The role of metals in site-specific DNA damage with reference to carcinogenesis. Free Radic Biol Med 32:822-32 (2002) doi:10.1016/S0891-5849(02)00779-7
  Das DN et al. Phytotherapeutic approach: a new hope for polycyclic aromatic hydrocarbons induced cellular disorders, autophagic and apoptotic cell death. Toxicol Mech Methods 27:1-17 (2017) doi:10.1080/15376516.2016.1268228
  Shultz CA et al. Specificity of human aldo-keto reductases, NAD(P)H:quinone oxidoreductase, and carbonyl reductases to redox-cycle polycyclic aromatic hydrocarbon diones and 4-hydroxyequilenin-o-quinone. Chem Res Toxicol 24:2153-66 (2011) doi:10.1021/tx200294c
  Penning TM. Human aldo-keto reductases and the metabolic activation of polycyclic aromatic hydrocarbons. Chem Res Toxicol 27:1901-17 (2014) doi:10.1021/tx500298n
  Burczynski ME and Penning TM. Genotoxic polycyclic aromatic hydrocarbon ortho-quinones generated by aldo-keto reductases induce CYP1A1 via nuclear translocation of the aryl hydrocarbon receptor. Cancer Res 60:908-15 (2000)
  Xue W and Warshawsky D. Metabolic activation of polycyclic and heterocyclic aromatic hydrocarbons and DNA damage: a review. Toxicol Appl Pharmacol 206:73-93 (2005) doi:10.1016/j.taap.2004.11.006
  Chen ZH et al. Resveratrol inhibits TCDD-induced expression of CYP1A1 and CYP1B1 and catechol estrogen-mediated oxidative DNA damage in cultured human mammary epithelial cells. Carcinogenesis 25:2005-13 (2004) doi:10.1093/carcin/bgh183
  Rifkind AB. CYP1A in TCDD toxicity and in physiology-with particular reference to CYP dependent arachidonic acid metabolism and other endogenous substrates. Drug Metab Rev 38:291-335 (2006) doi:10.1080/03602530600570107
  Cavalieri EL et al. Molecular origin of cancer: catechol estrogen-3,4-quinones as endogenous tumor initiators. Proc Natl Acad Sci U S A 94:10937-42 (1997) PMID:9380738
  Zhu BT and Conney AH. Functional role of estrogen metabolism in target cells: review and perspectives. Carcinogenesis 19:1-27 (1998) PMID:9472688
  McKillop IH and Schrum LW. Role of alcohol in liver carcinogenesis. Semin Liver Dis 29:222-32 (2009) doi:10.1055/s-0029-1214377
  Gonzalez FJ. Role of cytochromes P450 in chemical toxicity and oxidative stress: studies with CYP2E1. Mutat Res 569:101-10 (2005) doi:10.1016/j.mrfmmm.2004.04.021
  Montalbano AM et al. Cytotoxic and genotoxic effects of the flame retardants (PBDE-47, PBDE-99 and PBDE-209) in human bronchial epithelial cells. Chemosphere 245:125600 (2020) doi:10.1016/j.chemosphere.2019.125600
  Sun HN et al. Regulatory function of peroxiredoxin I on 4-(methylnitrosamino)-1-(3-pyridyl)-1-butanone-induced lung cancer development. Oncol Lett 21:465 (2021) doi:10.3892/ol.2021.12726
  Pluchino LA and Wang HC. Chronic exposure to combined carcinogens enhances breast cell carcinogenesis with mesenchymal and stem-like cell properties. PLoS One 9:e108698 (2014) doi:10.1371/journal.pone.0108698
  Pluchino LA et al. Reactive oxygen species-mediated breast cell carcinogenesis enhanced by multiple carcinogens and intervened by dietary ergosterol and mimosine. Free Radic Biol Med 80:12-26 (2015) doi:10.1016/j.freeradbiomed.2014.12.015
  Moldogazieva NT et al. Reactive Oxygen and Nitrogen Species-Induced Protein Modifications: Implication in Carcinogenesis and Anticancer Therapy. Cancer Res 78:6040-6047 (2018) doi:10.1158/0008-5472.CAN-18-0980
  Kirtonia A et al. The multifaceted role of reactive oxygen species in tumorigenesis. Cell Mol Life Sci 77:4459-4483 (2020) doi:10.1007/s00018-020-03536-5
  Kumari S et al. Reactive Oxygen Species: A Key Constituent in Cancer Survival. Biomark Insights 13:1177271918755391 (2018) doi:10.1177/1177271918755391
  Gao X and Schottker B. Reduction-oxidation pathways involved in cancer development: a systematic review of literature reviews. Oncotarget 8:51888-51906 (2017) doi:10.18632/oncotarget.17128
  Storz P. Reactive oxygen species in tumor progression. Front Biosci 10:1881-96 (2005) doi:10.2741/1667
  Assi M. The differential role of reactive oxygen species in early and late stages of cancer. Am J Physiol Regul Integr Comp Physiol 313:R646-R653 (2017) doi:10.1152/ajpregu.00247.2017
  Storz P et al. Protein kinase Cdelta selectively regulates protein kinase D-dependent activation of NF-kappaB in oxidative stress signaling. Mol Cell Biol 24:2614-26 (2004) doi:10.1128/MCB.24.7.2614-2626.2004
  Nourazarian AR et al. Roles of oxidative stress in the development and progression of breast cancer. Asian Pac J Cancer Prev 15:4745-51 (2014) doi:10.7314/apjcp.2014.15.12.4745
  Zheng F et al. Redox toxicology of environmental chemicals causing oxidative stress. Redox Biol 34:101475 (2020) doi:10.1016/j.redox.2020.101475
  PubMed ids linked to this entry: 10706104, 11275476, 11978484, 15024053, 15142886, 15603755, 15769673, 15963346, 16430879, 16684662, 19387921, 19408893, 20370557, 21414382, 21648415, 21910479, 22166497, 22705365, 23066403, 23510327, 23583964, 24281075, 24820114, 24998536, 25279998, 25372613, 25535943, 27919191, 28179585, 28835450, 28860815, 28881698, 29449774, 30327380, 31283132, 9118888, 9380738, 9472688, 31864052, 32033297, 32336668, 32358622, 32731582, 32977499, 33864199, 33907575
